2-({[(2S)-2-amino-2-carboxyethyl]carbamoyl}methyl)-2-hydroxybutanedioate (cpd33781) in ModelSEED biochemistry

formula C9H12N2O8, charge -2, mass 201.158; SMILES [NH3+][C@@H](CNC(=O)CC(O)(CC(=O)[O-])C(=O)[O-])C(=O)[O-]; InChIKey RACKNMPLNJKJHK-HBSVBABPSA-L

Synonyms: 2-[(L-alanin-3-ylcarbamoyl)methyl]-2-hydroxybutanedioate; L-2,3-diamino-N3-citryl-propanoate

MetaCyc CPD-21431

Formed in:
- ATP + Citrate + L-2,3-Diaminopropionate <=> PPi + AMP + 2-({[(2S)-2-amino-2-carboxyethyl]carbamoyl}methyl)-2-hydroxybutanedioate (rxn47618, EC 6.3.2.ab)
Consumed in:
- H+ + 2-({[(2S)-2-amino-2-carboxyethyl]carbamoyl}methyl)-2-hydroxybutanedioate => CO2 + 2-[(2-aminoethylcarbamoyl)methyl]-2-hydroxybutanedioate (rxn45949, EC 4.1.1.y)